2-deoxy-D-ribose 1-phosphate degradation in Burkholderia orbicola (strain AU 1054)

Class: Carbohydrate degradation

Sub-pathway: D-glyceraldehyde 3-phosphate and acetaldehyde from 2-deoxy-alpha-D-ribose 1-phosphate
Step 2 of 2: Deoxyribose-phosphate aldolase, gene deoC (Bcen_1543), UniProt Q1BVA7, EC 4.1.2.4
  2-deoxy-D-ribose 5-phosphate = D-glyceraldehyde 3-phosphate + acetaldehyde [RHEA:12821]
  Location: Cytoplasm
  Evidence for the pathway: by sequence model
